C1b-C1b:O2a+*-*+O7a:C5a-C5a
KEGG reaction class RC02886 (atom-type changes at the reaction centre, the different atoms and the matched atoms)

## Substrate-product pairs
- Acylglycerone phosphate / O-Alkylglycerone phosphate

## Reactions
- Acylglycerone phosphate + Long-chain alcohol <=> O-Alkylglycerone phosphate + Long-chain acid anion (R04311)

## Pathways
- Ether lipid metabolism (rn00565)
- Metabolic pathways (rn01100)

## Orthologs
- alkyldihydroxyacetonephosphate synthase [EC:2.5.1.26] (K00803)
